An enzyme class
Reactions measured:
- 3-cis-Dodecenoyl-CoA <-> 2-trans-Dodecenoyl-CoA
- cis,cis-3,6-Dodecadienoyl-CoA <-> trans,cis-Lauro-2,6-dienoyl-CoA
- (2E,5Z)-Octadienoyl-CoA <-> (3E,5Z)-Octadienoyl-CoA
- trans-3-Tetradecenoyl-CoA <-> trans-Tetradec-2-enoyl-CoA
- cis-3-Octenoyl-CoA <-> trans-Oct-2-enoyl-CoA
- cis-3-Tetradecenoyl-CoA <-> trans-Tetradec-2-enoyl-CoA
- cis-3-Hexenoyl-CoA <-> trans-Hex-2-enoyl-CoA
- (2E,5Z)-Tetradecadienoyl-CoA <-> (3E,5Z)-Tetradecadienoyl-CoA
- trans-3-Octenoyl-CoA <-> trans-Oct-2-enoyl-CoA
- trans-3-Hexenoyl-CoA <-> trans-Hex-2-enoyl-CoA

EC 5.3.3.8, dodecenoyl-CoA isomerase (SABIO-RK enzyme)
Other names: dodecenoyl-CoA (3Z)-(2E)-isomerase; dodecenoyl-CoA Delta-isomerase; Delta3-cis-Delta2-trans-enoyl-CoA isomerase; acetylene-allene isomerase; dodecenoyl-CoA Delta-isomerase; dodecenoyl-CoA Delta3-cis-Delta2-trans-isomerase
Class: Isomerases > Intramolecular oxidoreductases > Transposing C=C Bonds